CDX1: pathway-derived functional interactions
Reactome functional interaction network. Organism: Homo sapiens.

- CDX1 is functionally linked, without direction, to [same complex, shared input] CTNNB1, LEF1.